Lipoprotein biosynthesis (N-acyl transfer) in Nitrosomonas europaea (strain ATCC 19718 / CIP 103999 / KCTC 2705 / NBRC 14298)

Class: Protein modification

Member: Apolipoprotein N-acyltransferase, gene lnt (NE1188), UniProt Q820C9, EC 2.3.1.269
  N-terminal S-1,2-diacyl-sn-glyceryl-L-cysteinyl-[lipoprotein] + a glycerophospholipid = N-acyl-S-1,2-diacyl-sn-glyceryl-L-cysteinyl-[lipoprotein] + a 2-acyl-sn-glycero-3-phospholipid + H(+) [RHEA:48228]
  Location: Cell inner membrane; Multi-pass membrane protein
  Function: Catalyzes the phospholipid dependent N-acylation of the N-terminal cysteine of apolipoprotein, the last step in lipoprotein maturation.
  Evidence for the pathway: by sequence model
